Organism: Pseudomonas aeruginosa PAO1
Location: Cytoplasmic
General function: deoxyribonucleoside monophosphate catabolic process
Specific function: deoxyribonucleoside 5'-monophosphate N-glycosidase activity, nucleoside deoxyribosyltransferase activity

## Gene Ontology
Function: deoxyribonucleoside 5'-monophosphate N-glycosidase activity; nucleoside deoxyribosyltransferase activity
Process: deoxyribonucleoside monophosphate catabolic process

Protein: hypothetical protein (PA0145)